NUAK2: innate immunity interactions
Curated in InnateDB. Organism: Homo sapiens.

- APP physically associates with NUAK2 (physical association). protein array, PMID 21832049